Pathway figure: Partial biosynthesis pathway for major brain gangliosides
Paper: Sialic Acid Is Required for Neuronal Inhibition by Soluble MAG but not for Membrane Bound MAG. Najat Al-Bashir, et al. Front Mol Neurosci. 2016;9:21. PMC4817280, F2
Automatic matches of the figure's words to Homo sapiens gene names (unchecked): ST3GAL5, ST3GAL2, ST8SIA1
Automatic matches of the figure's words to Mus musculus gene names (unchecked): St3gal5, St3gal2, St8sia1

Caption: Partial biosynthesis pathway for major brain gangliosides. Schematic biosynthetic relationship between major brain gangliosides and their precursors. Disruption of the B4galnt1 gene blocks the synthesis of gangliosides, including GT1b and GD1a, to which MAG binds. B4galnt1-deficient mice lack all complex gangliosides but express higher levels of simple gangliosides GM3 and GD3. Modified from Sheikh et al. (), reproduced with permission.
